Reactive Oxygen Species (part 14 of 19)
Homo sapiens, Comparative Toxicogenomics Database, MeSH D017382

- EUK-134 inhibits the reaction [[Particulate Matter affects reactive oxygen species metabolic process] which results in increased abundance of Reactive Oxygen Species], in Caco-2 Cells, Mitochondria (PMID 21658250)
- EUK-134 inhibits the reaction [[tert-Butylhydroperoxide affects reactive oxygen species metabolic process] which results in increased abundance of Reactive Oxygen Species], in Caco-2 Cells, Mitochondria (PMID 21658250)
- [evodiamine affects reactive oxygen species metabolic process] which results in increased abundance of Reactive Oxygen Species, in Stomach, Cell Line, Tumor, Intracellular Space (PMID 34808100)
- [evodiamine affects reactive oxygen species metabolic process] which results in increased abundance of Reactive Oxygen Species, in Stomach, Cell Line, Tumor, Mitochondria (PMID 34808100)
- evodiamine inhibits the reaction [[Lactic Acid results in decreased reactive oxygen species metabolic process] which results in decreased abundance of Reactive Oxygen Species], in Prostate, Cell Line, Tumor, Intracellular Space (PMID 37611839)
- [evodiamine results in increased reactive oxygen species metabolic process] which results in increased abundance of Reactive Oxygen Species, in PC-3 Cells, Intracellular Space (PMID 37611839)
- [farrerol affects reactive oxygen species metabolic process] which results in increased abundance of Reactive Oxygen Species, in Lung, Cell Line, Tumor, Intracellular Space (PMID 35833306)
- [farrerol affects reactive oxygen species metabolic process] which results in increased abundance of Reactive Oxygen Species, in A549 Cells, Intracellular Space (PMID 35833306)
- FBXO22 protein inhibits the reaction [[Rotenone affects reactive oxygen species metabolic process] which results in increased abundance of Reactive Oxygen Species], in Neurons, Cell Line, Tumor (PMID 34182063)
- [febrifugine affects reactive oxygen species metabolic process] which results in increased abundance of Reactive Oxygen Species, in Urinary Bladder, Cell Line, Tumor (PMID 38431229)
- [Fenbendazole affects reactive oxygen species metabolic process] which results in increased abundance of Reactive Oxygen Species, in HeLa Cells (PMID 35569513)
- [Fenbendazole analog affects reactive oxygen species metabolic process] which results in increased abundance of Reactive Oxygen Species, in HeLa Cells (PMID 35569513)
- [fenpyroximate affects reactive oxygen species metabolic process] which results in increased abundance of Reactive Oxygen Species, in Neurons, Cell Line, Tumor (PMID 35580743)
- [fenvalerate affects reactive oxygen species metabolic process] which results in increased abundance of Reactive Oxygen Species, in Neurons, Cell Line, Tumor (PMID 34748853)
- [ferric ammonium citrate results in increased abundance of Iron] promotes the reaction [[Hydrogen Peroxide affects reactive oxygen species metabolic process] which results in increased abundance of Reactive Oxygen Species], in Endometrium, Stromal Cells, Cells, Cultured, Mitochondria (PMID 34826546)
- ferrostatin-1 analog inhibits the reaction [[Auranofin results in increased reactive oxygen species metabolic process] which results in increased abundance of Reactive Oxygen Species], in Epithelial Cells, Tumor Cells, Cultured, Spheroids, Cellular (PMID 38636790)
- [[ferrostatin-1 co-treated with 7,8-Dihydro-7,8-dihydroxybenzo(a)pyrene 9,10-oxide] affects reactive oxygen species metabolic process] which results in increased abundance of Reactive Oxygen Species, in Neurons, Cell Line, Tumor (PMID 36450496)
- ferrostatin-1 inhibits the reaction [[7,8-Dihydro-7,8-dihydroxybenzo(a)pyrene 9,10-oxide affects reactive oxygen species metabolic process] which results in increased abundance of Reactive Oxygen Species], in Neurons, Cell Line, Tumor (PMID 36450496)
- ferrostatin-1 inhibits the reaction [[bisphenol A affects reactive oxygen species metabolic process] which results in increased abundance of Reactive Oxygen Species], in Trophoblasts, Cell Line, Transformed (PMID 38326183)
- ferrostatin-1 inhibits the reaction [[Cisplatin affects reactive oxygen species metabolic process] which results in increased abundance of Reactive Oxygen Species], in Granulosa Cells, Cell Line, Tumor (PMID 38056807)
- ferrostatin-1 inhibits the reaction [[darolutamide results in increased reactive oxygen species metabolic process] which results in increased abundance of Reactive Oxygen Species], in Prostate, Cell Line, Tumor (PMID 39309439)
- ferrostatin-1 inhibits the reaction [[erastin affects reactive oxygen species metabolic process] which results in increased abundance of Reactive Oxygen Species], in Lens, Crystalline, Epithelial Cells, Cell Line (PMID 37648051)
- ferrostatin-1 inhibits the reaction [[erastin results in increased reactive oxygen species metabolic process] which results in increased abundance of Reactive Oxygen Species], in Prostate, Cell Line, Tumor (PMID 39309439)
- ferrostatin-1 inhibits the reaction [[evodiamine results in increased reactive oxygen species metabolic process] which results in increased abundance of Reactive Oxygen Species], in PC-3 Cells, Intracellular Space (PMID 37611839)
- ferrostatin-1 inhibits the reaction [[lipopolysaccharide, E coli O55-B5 results in increased reactive oxygen species metabolic process] which results in increased abundance of Reactive Oxygen Species], in Bronchi, Cell Line, Transformed (PMID 38454815)
- ferrostatin-1 inhibits the reaction [[[Ropivacaine co-treated with Cisplatin] results in increased reactive oxygen species metabolic process] which results in increased abundance of Reactive Oxygen Species], in Colon, Cell Line, Tumor (PMID 39053794)
- ferrostatin-1 inhibits the reaction [[[Ropivacaine results in increased susceptibility to Cisplatin] which results in increased reactive oxygen species metabolic process] which results in increased abundance of Reactive Oxygen Species], in Colon, Cell Line, Tumor (PMID 39053794)
- ferrostatin-1 inhibits the reaction [[sodium arsenite affects reactive oxygen species metabolic process] which results in increased abundance of Reactive Oxygen Species], in Fetus, Hepatocytes, Cell Line (PMID 32593899)
- ferrostatin-1 inhibits the reaction [[[sodium arsenite results in increased abundance of Arsenic] which results in increased reactive oxygen species metabolic process] which results in increased abundance of Reactive Oxygen Species], in Kidney, Cell Line, Transformed (PMID 37879473)
- ferrostatin-1 inhibits the reaction [[Trabectedin affects reactive oxygen species metabolic process] which results in increased abundance of Reactive Oxygen Species], in A549 Cells (PMID 36396105)
- [Ficusin affects reactive oxygen species metabolic process] which results in increased abundance of Reactive Oxygen Species, in Liver, Cell Line (PMID 35597499)
- [Flavoxate affects reactive oxygen species metabolic process] which results in decreased abundance of Reactive Oxygen Species, in Neurons, Cell Line, Tumor (PMID 34748853)
- [fluorene-9-bisphenol affects reactive oxygen species metabolic process] which affects the abundance of Reactive Oxygen Species, in Neurons, Cell Line, Tumor (PMID 38211720)
- [fluorene-9-bisphenol affects reactive oxygen species metabolic process] which affects the abundance of Reactive Oxygen Species, in Neurons, Cell Line, Tumor, Spheroids, Cellular (PMID 38211720)
- [fluorene affects reactive oxygen species metabolic process] which results in increased abundance of Reactive Oxygen Species, in A549 Cells, Intracellular Space (PMID 32856796)
- fluorene promotes the reaction [[phenanthrene affects reactive oxygen species metabolic process] which results in increased abundance of Reactive Oxygen Species], in A549 Cells, Intracellular Space (PMID 32856796)
- Fluorometholone inhibits the reaction [[Glucose affects reactive oxygen species metabolic process] which results in increased abundance of Reactive Oxygen Species], in Retina, Endothelial Cells, Cells, Cultured, Intracellular Space (PMID 35264022)
- [Fluorouracil affects reactive oxygen species metabolic process] which results in increased abundance of Reactive Oxygen Species, in Neurons, Cell Line, Tumor (PMID 34748853)
- fluprostenol inhibits the reaction [[Oxidopamine affects reactive oxygen species metabolic process] which results in increased abundance of Reactive Oxygen Species], in Neurons, Cell Line, Tumor, Intracellular Space (PMID 33486071)
- [Flutamide affects reactive oxygen species metabolic process] which results in increased abundance of Reactive Oxygen Species, in Hep G2 Cells (PMID 35156134)
- [Fluvoxamine affects reactive oxygen species metabolic process] which results in decreased abundance of Reactive Oxygen Species, in Neurons, Cell Line, Tumor (PMID 34748853)
- [Folic Acid deficiency affects reactive oxygen species metabolic process] which results in increased abundance of Reactive Oxygen Species, in Hep G2 Cells, Mitochondria (PMID 28639913)
- Folic Acid inhibits the reaction [[Oxygen deficiency affects reactive oxygen species metabolic process] which results in increased abundance of Reactive Oxygen Species], in THP-1 Cells, Mitochondria (PMID 29685624)
- Folic Acid inhibits the reaction [[Oxygen deficiency affects reactive oxygen species metabolic process] which results in increased abundance of Reactive Oxygen Species], in Human Umbilical Vein Endothelial Cells, Intracellular Space (PMID 26906511)
- Folic Acid inhibits the reaction [[sodium arsenite affects reactive oxygen species metabolic process] which results in increased abundance of Reactive Oxygen Species], in HEK293 Cells, Intracellular Space (PMID 26537450)
- Folic Acid inhibits the reaction [[sodium arsenite affects reactive oxygen species metabolic process] which results in increased abundance of Reactive Oxygen Species], in HEK293 Cells (PMID 33360347)
- formononetin inhibits the reaction [[Hydrogen Peroxide affects reactive oxygen species metabolic process] which results in increased abundance of Reactive Oxygen Species], in Neurons, Cell Line, Tumor, Intracellular Space (PMID 34077701)
- [fosbretabulin analog affects reactive oxygen species metabolic process] which results in increased abundance of Reactive Oxygen Species, in A549 Cells (PMID 35122754)
- FTH1 protein affects the reaction [PRKD2 protein inhibits the reaction [[erastin affects reactive oxygen species metabolic process] which results in increased abundance of Reactive Oxygen Species]], in Lung, Cell Line, Tumor (PMID 37951334)
- [fucoxanthin affects reactive oxygen species metabolic process] which results in increased abundance of Reactive Oxygen Species, in Endometrium, Cell Line, Tumor, Intracellular Space (PMID 35266250)
- [fumonisin B1 affects reactive oxygen species metabolic process] which results in decreased abundance of Reactive Oxygen Species, in Neurons, Cell Line, Tumor (PMID 34748853)
- [fumonisin B1 affects reactive oxygen species metabolic process] which results in increased abundance of Reactive Oxygen Species, in Hep G2 Cells (PMID 33496827)
- [Gabapentin affects reactive oxygen species metabolic process] which results in increased abundance of Reactive Oxygen Species, in Neurons, Cell Line, Tumor (PMID 34748853)
- [[Gallic Acid co-treated with Butyric Acid co-treated with verbascose co-treated with IFNG protein] affects reactive oxygen species metabolic process] which results in increased abundance of Reactive Oxygen Species, in Caco-2 Cells (PMID 33130239)
- [[Gallic Acid co-treated with IFNG protein] affects reactive oxygen species metabolic process] which results in decreased abundance of Reactive Oxygen Species, in Caco-2 Cells (PMID 33130239)
- [[Gallic Acid co-treated with IFNG protein co-treated with lipopolysaccharide, Escherichia coli O111 B4] affects reactive oxygen species metabolic process] which results in increased abundance of Reactive Oxygen Species, in THP-1 Cells (PMID 33130239)
- garcinol inhibits the reaction [[1-Methyl-4-phenylpyridinium affects reactive oxygen species metabolic process] which results in increased abundance of Reactive Oxygen Species], in Neurons, Cell Line, Tumor, Intracellular Space (PMID 36629037)
- garcinol inhibits the reaction [[1-Methyl-4-phenylpyridinium affects reactive oxygen species metabolic process] which results in increased abundance of Reactive Oxygen Species], in Neurons, Cell Line, Tumor, Mitochondria (PMID 36629037)
- [Gemcitabine affects reactive oxygen species metabolic process] which results in increased abundance of Reactive Oxygen Species, in Pancreas, Cell Line, Tumor (PMID 35913601)
- [[genipin binds to Lysine] which results in increased reactive oxygen species metabolic process] which results in increased abundance of Reactive Oxygen Species, in Hep G2 Cells (PMID 39914502)
- [genipin results in increased reactive oxygen species metabolic process] which results in increased abundance of Reactive Oxygen Species, in Hep G2 Cells (PMID 39914502)
- genkwanin inhibits the reaction [[1-Methyl-4-phenylpyridinium affects reactive oxygen species metabolic process] which results in increased abundance of Reactive Oxygen Species], in Neurons, Cell Line, Tumor (PMID 34481870)
- [GHRH protein affects reactive oxygen species metabolic process] which results in increased abundance of Reactive Oxygen Species, in Lung, Microvessels, Endothelial Cells, Cells, Cultured (PMID 34369038)
- [GHRH protein affects reactive oxygen species metabolic process] which results in increased abundance of Reactive Oxygen Species, in Cerebral Cortex, Microvessels, Endothelial Cells, Cell Line, Transformed (PMID 34369038)
- gingerol inhibits the reaction [[mono-(2-ethylhexyl)phthalate affects reactive oxygen species metabolic process] which results in increased abundance of Reactive Oxygen Species], in Human Umbilical Vein Endothelial Cells, Intracellular Space (PMID 28988496)
- ginkgolide B inhibits the reaction [[[Palmitic Acid co-treated with Oleic Acid] affects reactive oxygen species metabolic process] which results in increased abundance of Reactive Oxygen Species], in Hep G2 Cells (PMID 32976958)
- [ginsenoside Rg1 affects reactive oxygen species metabolic process] which results in increased abundance of Reactive Oxygen Species, in Breast, Cell Line, Tumor, Intracellular Space (PMID 34783124)
- [ginsenoside Rg1 affects reactive oxygen species metabolic process] which results in increased abundance of Reactive Oxygen Species, in Breast, Epithelial Cells, Cell Line, Intracellular Space (PMID 34783124)
- ginsenoside Rg1 promotes the reaction [[Doxorubicin affects reactive oxygen species metabolic process] which results in increased abundance of Reactive Oxygen Species], in Breast, Cell Line, Tumor, Intracellular Space (PMID 34783124)
- ginsenoside Rg1 promotes the reaction [[Doxorubicin affects reactive oxygen species metabolic process] which results in increased abundance of Reactive Oxygen Species], in Breast, Epithelial Cells, Cell Line, Intracellular Space (PMID 34783124)
- ginsenoside Rg3 inhibits the reaction [[Glucose results in increased reactive oxygen species metabolic process] which results in increased abundance of Reactive Oxygen Species], in Retina, Endothelial Cells (PMID 39579577)
- [[Gliotoxin co-treated with ochratoxin A] results in increased reactive oxygen species metabolic process] which results in increased abundance of Reactive Oxygen Species, in Neurons, Cell Line, Tumor, Intracellular Space (PMID 39947449)
- [Gliotoxin results in increased reactive oxygen species metabolic process] which results in increased abundance of Reactive Oxygen Species, in Neurons, Cell Line, Tumor, Intracellular Space (PMID 39947449)
- [Glucose affects reactive oxygen species metabolic process] which results in increased abundance of Reactive Oxygen Species, in Myocytes, Cardiac, Cell Line, Transformed, Intracellular Space (PMID 32602595)
- [Glucose affects reactive oxygen species metabolic process] which results in increased abundance of Reactive Oxygen Species, in Pancreas, Cell Line, Tumor (PMID 33992720)
- [Glucose affects reactive oxygen species metabolic process] which results in increased abundance of Reactive Oxygen Species, in Retina, Endothelial Cells, Cells, Cultured, Intracellular Space (PMID 35264022)
- [Glucose affects reactive oxygen species metabolic process] which results in increased abundance of Reactive Oxygen Species, in Endothelial Progenitor Cells, Cells, Cultured (PMID 37417536)
- [Glucose affects reactive oxygen species metabolic process] which results in increased abundance of Reactive Oxygen Species, in Bone Marrow, Stem Cells, Cells, Cultured (PMID 38000455)
- [[Glucose co-treated with Fatty Acids, Nonesterified] results in increased reactive oxygen species metabolic process] which results in increased abundance of Reactive Oxygen Species, in Hep G2 Cells (PMID 39059604)
- [[Glucose co-treated with Palmitic Acid] results in increased reactive oxygen species metabolic process] which results in increased abundance of Reactive Oxygen Species, in Kidney Tubules, Proximal, Cell Line, Transformed (PMID 39265716)
- [Glucose results in increased reactive oxygen species metabolic process] which results in increased abundance of Reactive Oxygen Species, in Kidney Tubules, Proximal, Cell Line (PMID 38124441)
- [Glucose results in increased reactive oxygen species metabolic process] which results in increased abundance of Reactive Oxygen Species, in Retina, Endothelial Cells (PMID 39579577)
- [Glucosides affects reactive oxygen species metabolic process] which results in increased abundance of Reactive Oxygen Species, in HeLa Cells (PMID 33422634)
- Glucosides promotes the reaction [[Paclitaxel affects reactive oxygen species metabolic process] which results in increased abundance of Reactive Oxygen Species], in HeLa Cells (PMID 33422634)
- [Glutamic Acid affects reactive oxygen species metabolic process] which results in increased abundance of Reactive Oxygen Species, in Neurons, Cell Line, Tumor, Intracellular Space (PMID 33617922)
- Glutathione inhibits the reaction [[Doxorubicin affects reactive oxygen species metabolic process] which results in increased abundance of Reactive Oxygen Species], in A549 Cells, Intracellular Space (PMID 35478211)
- Glutathione inhibits the reaction [[Ethanol affects reactive oxygen species metabolic process] which results in increased abundance of Reactive Oxygen Species], in A549 Cells, Intracellular Space (PMID 35478211)
- Glutathione inhibits the reaction [[Hydrogen Peroxide affects reactive oxygen species metabolic process] which results in increased abundance of Reactive Oxygen Species], in A549 Cells, Intracellular Space (PMID 35478211)
- Glutathione inhibits the reaction [[rubimaillin affects reactive oxygen species metabolic process] which results in increased abundance of Reactive Oxygen Species], in Hep G2 Cells (PMID 35007525)
- [glyceryl 2-arachidonate affects reactive oxygen species metabolic process] which results in increased abundance of Reactive Oxygen Species, in Trophoblasts, Cell Line, Tumor (PMID 32357311)
- [glyceryl 2-arachidonate affects reactive oxygen species metabolic process] which results in increased abundance of Reactive Oxygen Species, in Endometrium, Cell Line, Tumor (PMID 29441458)
- [Glycochenodeoxycholic Acid affects reactive oxygen species metabolic process] which results in increased abundance of Reactive Oxygen Species, in Liver, Cell Line (PMID 32439580)
- [Glyphosate affects reactive oxygen species metabolic process] which results in increased abundance of Reactive Oxygen Species, in Neurons, Cell Line, Tumor (PMID 31874349, 34748853)
- [Glyphosate affects reactive oxygen species metabolic process] which results in increased abundance of Reactive Oxygen Species, in Kidney Tubules, Proximal, Cell Line (PMID 30907447)
- [Glyphosate affects reactive oxygen species metabolic process] which results in increased abundance of Reactive Oxygen Species, in Hep G2 Cells (PMID 36625791)
- GSK2656157 inhibits the reaction [[glyceryl 2-arachidonate affects reactive oxygen species metabolic process] which results in increased abundance of Reactive Oxygen Species], in Trophoblasts, Cell Line, Tumor (PMID 32357311)
- GSK3B protein inhibits the reaction [MIR15B mRNA inhibits the reaction [[1-Methyl-4-phenylpyridinium affects reactive oxygen species metabolic process] which results in increased abundance of Reactive Oxygen Species]], in Neurons, Cell Line, Tumor (PMID 30302821)
- GSK3B protein inhibits the reaction [SNHG1 mutant form inhibits the reaction [[1-Methyl-4-phenylpyridinium affects reactive oxygen species metabolic process] which results in increased abundance of Reactive Oxygen Species]], in Neurons, Cell Line, Tumor (PMID 30302821)
- [GYY 4137 results in increased abundance of Hydrogen Sulfide] inhibits the reaction [[Hydrogen Peroxide affects reactive oxygen species metabolic process] which results in increased abundance of Reactive Oxygen Species], in Endothelial Cells, Cell Line (PMID 26422756)
- [harman affects reactive oxygen species metabolic process] which results in increased abundance of Reactive Oxygen Species, in Neurons, Cell Line, Tumor, Intracellular Space (PMID 35985368)
- [Hemocyanins affects reactive oxygen species metabolic process] which affects the abundance of Reactive Oxygen Species, in Liver, Cell Line (PMID 33630204)
- [Hemocyanins affects reactive oxygen species metabolic process] which results in increased abundance of Reactive Oxygen Species, in HeLa Cells (PMID 33630204)
- Hesperidin inhibits the reaction [[TNF protein results in increased reactive oxygen species metabolic process] which results in increased abundance of Reactive Oxygen Species], in Human Umbilical Vein Endothelial Cells (PMID 39987982)
- HFE protein alternative form affects the reaction [[Paraquat affects reactive oxygen species metabolic process] which results in increased abundance of Reactive Oxygen Species], in Neurons, Cell Line, Tumor (PMID 32540480)
- HMGA2 protein affects the reaction [DLGAP4 mRNA alternative form inhibits the reaction [[1-Methyl-4-phenylpyridinium affects reactive oxygen species metabolic process] which results in increased abundance of Reactive Oxygen Species]], in Neurons, Cell Line, Tumor (PMID 37822284)
- HMOX1 protein affects the reaction [[Arsenic affects reactive oxygen species metabolic process] which results in increased abundance of Reactive Oxygen Species], in Hep G2 Cells (PMID 35821281)
- HMOX1 protein affects the reaction [Luteolin inhibits the reaction [[Indican results in increased reactive oxygen species metabolic process] which results in increased abundance of Reactive Oxygen Species]], in Endothelial Cells, Cell Line (PMID 39105397)
- [Homocysteine affects reactive oxygen species metabolic process] which results in increased abundance of Reactive Oxygen Species, in Human Umbilical Vein Endothelial Cells, Cell Line, Transformed (PMID 33751715)
- [honokiol results in increased reactive oxygen species metabolic process] which results in increased abundance of Reactive Oxygen Species, in Granulocyte Precursor Cells, Cell Line, Tumor (PMID 33550458)
- [HSPA5 protein affects reactive oxygen species metabolic process] which affects the abundance of Reactive Oxygen Species, in Liver, Cell Line, Tumor (PMID 28639913)
- [Hydrogen Peroxide affects reactive oxygen species metabolic process] which results in increased abundance of Reactive Oxygen Species, in Neurons, Cell Line, Tumor, Intracellular Space (PMID 32061760, 34077701)
- [Hydrogen Peroxide affects reactive oxygen species metabolic process] which results in increased abundance of Reactive Oxygen Species, in Prostate, Epithelial Cells, Spheroids, Cellular (PMID 32525701)
- [Hydrogen Peroxide affects reactive oxygen species metabolic process] which results in increased abundance of Reactive Oxygen Species, in Fibroblasts, Cells, Cultured (PMID 28285367)
- [Hydrogen Peroxide affects reactive oxygen species metabolic process] which results in increased abundance of Reactive Oxygen Species, in Endothelial Cells, Cell Line (PMID 26422756)
- [Hydrogen Peroxide affects reactive oxygen species metabolic process] which results in increased abundance of Reactive Oxygen Species, in Odontoblasts, Cell Line, Intracellular Space (PMID 33248029)
- [Hydrogen Peroxide affects reactive oxygen species metabolic process] which results in increased abundance of Reactive Oxygen Species, in Adipose Tissue, Mesenchymal Stem Cells, Cells, Cultured, Intracellular Space (PMID 33212048)
- [Hydrogen Peroxide affects reactive oxygen species metabolic process] which results in increased abundance of Reactive Oxygen Species, in Retinal Ganglion Cells, Cell Line, Transformed, Intracellular Space (PMID 32980322)
- [Hydrogen Peroxide affects reactive oxygen species metabolic process] which results in increased abundance of Reactive Oxygen Species, in Dopaminergic Neurons, Cell Line, Tumor, Intracellular Space (PMID 32167238)
- [Hydrogen Peroxide affects reactive oxygen species metabolic process] which results in increased abundance of Reactive Oxygen Species, in Blood Platelets (PMID 33662508)
- [Hydrogen Peroxide affects reactive oxygen species metabolic process] which results in increased abundance of Reactive Oxygen Species, in HeLa Cells (PMID 33422634)
- [Hydrogen Peroxide affects reactive oxygen species metabolic process] which results in increased abundance of Reactive Oxygen Species, in Human Umbilical Vein Endothelial Cells (PMID 33131013)
- [Hydrogen Peroxide affects reactive oxygen species metabolic process] which results in increased abundance of Reactive Oxygen Species, in HEK293 Cells (PMID 33360347)
- [Hydrogen Peroxide affects reactive oxygen species metabolic process] which results in increased abundance of Reactive Oxygen Species, in THP-1 Cells (PMID 33130239)
- [Hydrogen Peroxide affects reactive oxygen species metabolic process] which results in increased abundance of Reactive Oxygen Species, in Caco-2 Cells (PMID 33130239)
- [Hydrogen Peroxide affects reactive oxygen species metabolic process] which results in increased abundance of Reactive Oxygen Species, in Hep G2 Cells (PMID 20433247, 33847444, 36336871)
- [Hydrogen Peroxide affects reactive oxygen species metabolic process] which results in increased abundance of Reactive Oxygen Species, in Lung, Microvessels, Endothelial Cells, Cells, Cultured (PMID 34369038)
- [Hydrogen Peroxide affects reactive oxygen species metabolic process] which results in increased abundance of Reactive Oxygen Species, in Cerebral Cortex, Microvessels, Endothelial Cells, Cell Line, Transformed (PMID 34369038)
- [Hydrogen Peroxide affects reactive oxygen species metabolic process] which results in increased abundance of Reactive Oxygen Species, in Human Umbilical Vein Endothelial Cells, Intracellular Space (PMID 28214884, 37648050)
- [Hydrogen Peroxide affects reactive oxygen species metabolic process] which results in increased abundance of Reactive Oxygen Species, in THP-1 Cells, Macrophages (PMID 34953976)
- [Hydrogen Peroxide affects reactive oxygen species metabolic process] which results in increased abundance of Reactive Oxygen Species, in Endometrium, Stromal Cells, Cells, Cultured, Mitochondria (PMID 34826546)
- [Hydrogen Peroxide affects reactive oxygen species metabolic process] which results in increased abundance of Reactive Oxygen Species, in Neurons, Cell Line, Tumor (PMID 34774662)
- [Hydrogen Peroxide affects reactive oxygen species metabolic process] which results in increased abundance of Reactive Oxygen Species, in Ureter, Cell Line, Intracellular Space (PMID 35279910)
- [Hydrogen Peroxide affects reactive oxygen species metabolic process] which results in increased abundance of Reactive Oxygen Species, in A549 Cells, Intracellular Space (PMID 35478211, 37031912)
- [Hydrogen Peroxide affects reactive oxygen species metabolic process] which results in increased abundance of Reactive Oxygen Species, in HaCaT Cells, Intracellular Space (PMID 25855085, 36058301)
- [Hydrogen Peroxide affects reactive oxygen species metabolic process] which results in increased abundance of Reactive Oxygen Species, in HCT116 Cells (PMID 32312157)
- [Hydrogen Peroxide affects reactive oxygen species metabolic process] which results in increased abundance of Reactive Oxygen Species, in Breast, Cell Line, Tumor, Intracellular Space (PMID 35457321)
- [Hydrogen Peroxide affects reactive oxygen species metabolic process] which results in increased abundance of Reactive Oxygen Species, in Hepatocytes, Cell Line, Tumor, Intracellular Space (PMID 37031912)
- [Hydrogen Peroxide affects reactive oxygen species metabolic process] which results in increased abundance of Reactive Oxygen Species, in Kidney Tubules, Proximal, Cell Line, Transformed, Intracellular Space (PMID 37031912)
- [Hydrogen Peroxide affects reactive oxygen species metabolic process] which results in increased abundance of Reactive Oxygen Species, in Blood, Cell Line, Tumor (PMID 38042493)
- [Hydrogen Peroxide affects reactive oxygen species metabolic process] which results in increased abundance of Reactive Oxygen Species, in U937 Cells (PMID 37659621)
- [Hydrogen Peroxide affects reactive oxygen species metabolic process] which results in increased abundance of Reactive Oxygen Species, in HaCaT Cells (PMID 36336871)
- [Hydrogen Peroxide affects reactive oxygen species metabolic process] which results in increased abundance of Reactive Oxygen Species, in A549 Cells (PMID 37850667)
